Organism: Escherichia coli K-12 MG1655
Source: ECMDB

## Metabolites
Chloride

Pathway: Aldosterone-regulated sodium reabsorption (ec04960)